superpathway of aromatic amino acid biosynthesis

Organism: Saccharomyces cerevisiae S288C
Source: YeastPathways SGD 22.5

Reactions in order:
[chorismate biosynthesis]
1. phosphoenolpyruvate + D-erythrose 4-phosphate + H2O => 3-deoxy-D-arabino-heptulosonate 7-phosphate + phosphate (EC 2.5.1.54; DAHPSYN-RXN)
   enzyme: 3-deoxy-7-phosphoheptulonate synthase, encoded by ARO4 (YBR249C)
   enzyme: 3-deoxy-D-arabine-heptulosonate-7-phosphate synthase, encoded by ARO3 (YDR035W)
2. 3-deoxy-D-arabino-heptulosonate 7-phosphate => phosphate + 3-dehydroquinate (EC 4.2.3.4; 3-DEHYDROQUINATE-SYNTHASE-RXN)
   enzyme: 3-dehydroquinate synthase, encoded by ARO1 (YDR127W); evidence: experimental, PMID 6355828
3. 3-dehydroquinate => H2O + 3-dehydroshikimate (EC 4.2.1.10; 3-DEHYDROQUINATE-DEHYDRATASE-RXN)
   enzyme: 3-dehydroquinate dehydratase, encoded by ARO1 (YDR127W); evidence: experimental, PMID 6355828
4. H+ + 3-dehydroshikimate + NADPH => NADP+ + shikimate (EC 1.1.1.25; SHIKIMATE-5-DEHYDROGENASE-RXN)
   enzyme: shikimate dehydrogenase, encoded by ARO1 (YDR127W); evidence: experimental, PMID 6355828
5. shikimate + ATP => H+ + shikimate 3-phosphate + ADP (EC 2.7.1.71; SHIKIMATE-KINASE-RXN)
   enzyme: shikimate kinase, encoded by ARO1 (YDR127W); evidence: experimental, PMID 6355828
6. shikimate 3-phosphate + phosphoenolpyruvate => 5-enolpyruvoyl-shikimate 3-phosphate + phosphate (EC 2.5.1.19; 2.5.1.19-RXN)
   enzyme: 3-phosphoshikimate 1-carboxyvinyltransferase, encoded by ARO1 (YDR127W); evidence: experimental, PMID 6355828
7. 5-enolpyruvoyl-shikimate 3-phosphate => phosphate + chorismate (EC 4.2.3.5; CHORISMATE-SYNTHASE-RXN)
   enzyme: chorismate synthase, encoded by ARO2 (YGL148W)
[phenylalanine biosynthesis]
8. chorismate => prephenate (EC 5.4.99.5; CHORISMATEMUT-RXN)
   enzyme: chorismate mutase, encoded by ARO7 (YPR060C)
9. H+ + prephenate => keto-phenylpyruvate + H2O + CO2 (EC 4.2.1.51; PREPHENATEDEHYDRAT-RXN)
   enzyme: prephenate dehydratase, encoded by PHA2 (YNL316C)
10. keto-phenylpyruvate + L-glutamate <=> L-phenylalanine + 2-oxoglutarate (EC 2.6.1.1, 2.6.1.57, 2.6.1.27; RXN-10814)
   enzyme: L-phenylalanine:2-oxoglutarate aminotransferase, encoded by ARO8 (YGL202W); cofactors: pyridoxal 5'-phosphate; evidence: experimental, PMID 9491082
11. keto-phenylpyruvate + L-alanine <=> L-phenylalanine + pyruvate (EC 2.6.1.58; 2.6.1.58-RXN)
   enzyme: L-phenylalanine:pyruvate aminotransferase, encoded by ARO9 (YHR137W); evidence: experimental, PMID 6763508
   follows step 9
[L-tryptophan biosynthesis]
12. chorismate + L-glutamine => H+ + anthranilate + L-glutamate + pyruvate (EC 4.1.3.27; ANTHRANSYN-RXN)
   enzyme: anthranilate synthase, encoded by TRP2 (YER090W) + TRP3 (YKL211C)
13. N-(5-phosphoribosyl)-anthranilate + diphosphate => anthranilate + 5-phospho-α-D-ribose 1-diphosphate (EC 2.4.2.18; PRTRANS-RXN)
   enzyme: anthranilate phosphoribosyl transferase, encoded by TRP4 (YDR354W)
14. N-(5-phosphoribosyl)-anthranilate => 1-(o-carboxyphenylamino)-1'-deoxyribulose 5'-phosphate (EC 5.3.1.24; PRAISOM-RXN)
   enzyme: N-(5'-phosphoribosyl)-anthranilate isomerase, encoded by TRP1 (YDR007W)
15. H+ + 1-(o-carboxyphenylamino)-1'-deoxyribulose 5'-phosphate => (1S,2R)-1-C-(indol-3-yl)glycerol 3-phosphate + CO2 + H2O (EC 4.1.1.48; IGPSYN-RXN)
   enzyme: indole-3-glycerol phosphate synthase, encoded by TRP3 (YKL211C)
16. (1S,2R)-1-C-(indol-3-yl)glycerol 3-phosphate + L-serine => L-tryptophan + H2O + D-glyceraldehyde 3-phosphate (EC 4.2.1.20; TRYPSYN-RXN)
   enzyme: tryptophan synthetase, encoded by TRP5 (YGL026C)
[tyrosine biosynthesis]
17. L-tyrosine + 2-oxoglutarate <=> 4-hydroxyphenylpyruvate + L-glutamate (EC 2.6.1.1, 2.6.1.57, 2.6.1.5, 2.6.1.27; TYROSINE-AMINOTRANSFERASE-RXN)
   enzyme: L-tyrosine:2-oxoglutarate aminotransferase, encoded by ARO8 (YGL202W); cofactors: pyridoxal 5'-phosphate; evidence: experimental, PMID 9491082
   follows step 19
18. NADP+ + prephenate => NADPH + CO2 + 4-hydroxyphenylpyruvate (EC 1.3.1.13; PREPHENATE-DEHYDROGENASE-NADP+-RXN)
   no enzyme is linked to this step in the database
   follows step 8
19. 4-hydroxyphenylpyruvate + L-alanine <=> L-tyrosine + pyruvate (EC 2.6.1.58; RXN3O-4157)
   enzyme: L-tyrosine:pyruvate aminotransferase, encoded by ARO9 (YHR137W); evidence: experimental, PMID 9491082
   follows step 17

Genes (15): ARO4, ARO3, ARO1, ARO2, ARO7, PHA2, ARO8, ARO9, TRP2, TRP3, TRP4, TRP1, TRP5, TYR1, HIS5

Identifier: COMPLETE-ARO-PWY-1
Synonyms: superpathway of L-phenylalanine, L-tyrosine, and L-tryptophan biosynthesis
Pathway class: Amino Acid Biosynthesis
Part of: superpathway of chorismate metabolism
Sub-pathways: phenylalanine biosynthesis; tyrosine biosynthesis; L-tryptophan biosynthesis; chorismate biosynthesis
Evidence: author statement
References: PMID 1943992

Summary:
Biosynthesis of the aromatic amino acids tyrosine, phenylalanine, and tryptophan proceeds via a common pathway to chorismate, at which point the pathway branches. One branch proceeds to tryptophan and the other to phenylalanine and tyrosine.

Aromatic amino acid biosynthesis in S. cerevisiae is controlled by a combination of feedback inhibition, activation of enzyme activity, and regulation of enzyme synthesis [PMID 1943992]. The carbon flow through the pathways are regulated primarily at the initial step and the branching points by the terminal end-products. The initial step of chorismate biosynthesis can be catalyzed by either isoenzyme Aro3p or Aro4p; Aro3p is inhibited by phenylalanine, and Aro4p by tyrosine [PMID 1943992]. The first step in the phenylalanine-tyrosine branch is feedback inhibited by tyrosine and activated by tryptophan [PMID 1943992], and the first step in the tryptophan branch is feedback inhibited by tryptophan. Most of the genes encoding for the aromatic amino acid biosynthetic enzymes are regulated by the transcriptional activator GCN4.
